LMPR04000012 (cpd31750) in ModelSEED biochemistry

formula C40H63N5O3, charge 0, mass 661.969; SMILES CC(CCC1O[C@@H](n2cnc3c(N)ncnc32)[C@H](O)[C@@H]1O)C1CC[C@]2(C)[C@H]3CC[C@@H]4[C@@]5(C)CCCC(C)(C)[C@@H]5CC[C@@]4(C)[C@]3(C)CC[C@@H]12; InChIKey YCIUCIBXUZOYMY-LXTOLZRMSA-N

Synonyms: adenosyl hopane; adenosylhopane

MetaCyc CPD-14522

Formed in:
- S-Adenosyl-L-methionine + Diploptene + Donor-H2 <=> L-Methionine + H+ + Acceptor + LMPR04000012 (rxn43433)
Consumed in:
- H2O + LMPR04000012 <=> Adenine + (5-D-ribonyl)hopane (rxn45809)